Reaction: D-aspartate + ATP + [beta-GlcNAc-(1->4)-Mur2Ac(oyl-L-Ala-gamma-D-Glu-L-Lys-D-Ala-D-Ala)]n = 2 H(+) + ADP + [beta-GlcNAc-(1->4)-Mur2Ac(oyl-L-Ala-gamma-D-Glu-N-(beta-D-Asp)-L-Lys-D-Ala-D-Ala)]n + phosphate
Mass and charge balanced.

The same reaction in each source database:
- KEGG: ATP + D-Aspartate + [beta-GlcNAc-(1->4)-Mur2Ac(oyl-L-Ala-gamma-D-Glu-L-Lys-D-Ala-D-Ala)]n <=> [beta-GlcNAc-(1->4)-Mur2Ac(oyl-L-Ala-gamma-D-Glu-6-N-(beta-D-Asp)-L-Lys-D-Ala-D-Ala)]n + ADP + Orthophosphate

Names: D-aspartate:[beta-GlcNAc-(1->4)-Mur2Ac(oyl-L-Ala-gamma-D-Glu-L-Lys-D-Ala-D-Ala)]n ligase (ADP-forming); D-aspartate ligase
EC numbers: 6.3.1.12 (D-aspartate ligase)
Source identifiers: KEGG R09590
MetaNetX MNXR139714
